Pathway figure: Canonical pathway of TP53 signaling: dataset was analyzed with the IPA software (Ingenuity Systems®, www.ingeuity.com)
Paper: Bioinformatic Dissecting of TP53 Regulation Pathway Underlying Butyrate-induced Histone Modification in Epigenetic Regulation. Cong-Jun Li, et al. Genet Epigenet. 2014;6:1-7. PMC4251064, F4
Text mining of the figure suggests these Homo sapiens genes: ATR, MDM4, PML, TOPBP1, PERP, FAS, GML, PTEN, MDM2, SDK2, TIGAR

Caption: Canonical pathway of TP53 signaling: dataset was analyzed with the IPA software (Ingenuity Systems®, www.ingeuity.com). The number under the gene’s name is the Log2 fold changes of gene expression induced by butyrate. The color indicates the expression level of the genes (red indicating upregulated and green indicating downregulated genes).
